N-3-PUFAs decreased mRNA expression of key enzymes of fatty acid biosynthetic pathway
The Ameliorating Effects of n-3 Polyunsaturated Fatty Acids on Liver Steatosis Induced by a High-Fat Methionine Choline-Deficient Diet in Mice. Václav Šmíd, et al. Int J Mol Sci. 2023 Dec;24(24). PMC10743075, F9

N-3-PUFAs decreased mRNA expression of key enzymes of fatty acid biosynthetic pathway. KEGG pathway map of fatty acid biosynthesis pathway including acetyl-CoA carboxytransferase [EC 2.1.3.15] and FA synthase [EC:2.3.1.85]. MP vs. M. M—MCD; MCD—high-fat methionine choline-deficient diet; MP—MCD + n-3-PUFAs. © Kanehisa Laboratories

Automatic matches of the figure's words to Homo sapiens gene names (unchecked): FASN, FH, FES, TRA, HEXA
